Organism: Kineococcus radiotolerans (strain ATCC BAA-149 / DSM 14245 / SRS30216)

Member: Acyl carrier protein, gene acpP (Krad_3345), UniProt A6WDC0
  Location: Cytoplasm
  Function: Carrier of the growing fatty acid chain in fatty acid biosynthesis.
  Evidence for the pathway: by sequence model

Pathway: fatty acid biosynthesis (lipid metabolism) in Kineococcus radiotolerans (strain ATCC BAA-149 / DSM 14245 / SRS30216).
